Organism: Saccharomyces cerevisiae S288c
Source: YEASTRACT+
Targets: 25 genes: 11 with DNA binding evidence, 18 with expression evidence, 4 with both
Sign: positive means that the factor raises the gene's expression

Chip-on-chip (direct evidence; Harbison 2004, PMID 15343339). Strain S288c. Condition: YPD medium; mid-log phase. Genes bound (7):
YDR042C, HIM1, STP1, PAU17, SDO1, YLR046C, VPS65

ChIP (direct evidence; Nosaka 2012, PMID 22404710). Strain S288c. Condition: glucose medium with thiamine. Genes bound (3):
PHO3, THI4, THI20

EMSA (direct evidence; Nosaka 2012, PMID 22404710). Strain S288c. Condition: YPD medium; mid-log phase. Genes bound (1):
PDC5

Microarray analysis - wt vs TF mutant (indirect evidence; Mojzita 2006, PMID 16850348). Strain BY4741. Condition: Cells grown in thiamine-depleted yeast defined medium supplemented with amino acids and ethanol (3%) as carbon source. Genes positively regulated (14):
PHO3, THI2, PET18, THI13, THI74, THI5, THI4, THI11, THI73, PDC5, THI7, THI12, THI20, THI6

Microarray analysis - wt vs TF overexpression (indirect evidence; Mojzita 2006, PMID 16850348). Strain BY4741. Condition: Cells grown in thiamine-containing (1 microM) yeast defined medium supplemented with amino acids and glucose (2%) as carbon source. Genes positively regulated (9):
PHO3, PET18, THI13, THI5, THI4, THI11, PDC5, THI12, THI20

Microarray analysis - wt vs TF overexpression (indirect evidence; Mojzita 2006, PMID 16850348). Strain BY4741. Condition: Cells grown in thiamine-containing (1 microM) yeast defined medium supplemented with amino acids and ethanol (3%) as carbon source. Genes positively regulated (5):
THI13, THI5, THI11, THI12, THI20

Microarray analysis - wt vs TF mutant (indirect evidence; Mojzita 2006, PMID 16850348). Strain BY4741. Condition: Cells grown in thiamine-depleted yeast defined medium supplemented with amino acids and ethanol (3%) as carbon source. Genes negatively regulated (3):
RPL26B, GID10, DBP2

lacZ - wt vs TF mutant (indirect evidence; Ceschin 2014, PMID 24778186). Strain S288c. Condition: SC-U-L media. Genes negatively regulated (1):
THI7

YFP - wt vs TF mutant (indirect evidence; PMID 37285346). Strain DC3. Condition: SD medium without thiamine. Genes positively regulated (5):
THI4, PDC1, PDC5, THI7, THI20

YFP - wt vs TF mutant (indirect evidence; PMID 37285346). Strain DC3. Condition: SD medium with thiamine. Genes positively regulated (1):
PDC1

Northern blot - wt vs TF mutant (indirect evidence; Hohmann 1993, PMID 8264540). Strain YSH. Condition: YP Ethanol medium. Genes positively regulated (1):
PDC1

lacZ - wt vs TF mutant (indirect evidence; Hohmann 1993, PMID 8264540). Strain YSH. Condition: YPD. Genes positively regulated (2):
PDC1, PDC5

lacZ - wt vs TF mutant (indirect evidence; Hohmann 1993, PMID 8264540). Strain YSH. Condition: YP Ethanol medium. Genes positively regulated (2):
PDC1, PDC5

Regulon: PDC2 regulon
Systematic name: YDR081C
Product: Pdc2p
